fbxo32 (ZFIN:ZDB-GENE-040426-1040)
GO-CAM causal activity model. Organism: Danio rerio.

Annotated activities:
- fbxo32 acts causally upstream of or within autophagy [PMID 26840306]
- fbxo32 acts causally upstream of or within muscle tissue morphogenesis [PMID 26840306]
- fbxo32 acts causally upstream of or within muscle cell cellular homeostasis [PMID 26840306]
- fbxo32 acts causally upstream of or within cardiac muscle tissue morphogenesis [PMID 26840306]
- fbxo32 acts causally upstream of or within larval locomotory behavior [PMID 26840306]
- fbxo32 acts causally upstream of or within heart contraction [PMID 26840306]
Other statements:
- fbxo32 (located in cytoplasm) [PMID 26840306]